# C1b-C2b:*-*:C1b+C1c-C1b+C2c; C1b-C2b:*-*:C1b+C1c-C1b+C2c; C1b-C2b:*-*:C1b+C1c-C1b+C2c; C1c-C2c:*-*:C1a+C1a+C1b-C1a+C1a+C2b; C1c-C2c:*-*:C1a+C1b+C1b-C1a+C1b+C2b; C1c-C2c:*-*:C1a+C1b+C1b-C1a+C1b+C2b
KEGG reaction class RC01823 (atom-type changes at the reaction centre, the different atoms and the matched atoms)

Substrate-product pairs
- Geranylgeranyl diphosphate / Phytyl diphosphate
- Bacteriochlorophyll a / Geranylgeranyl bacteriochlorophyllide a
- Bacteriochlorophyll b / Geranylgeranyl bacteriochlorophyllide b

Reactions
- Geranylgeranyl diphosphate + 3 H+ + 3 NADPH <=> Phytyl diphosphate + 3 NADP+ (R02063)
- Bacteriochlorophyll a + 3 NADP+ <=> Geranylgeranyl bacteriochlorophyllide a + 3 NADPH + 3 H+ (R11226)
- Geranylgeranyl bacteriochlorophyllide b + 3 NADPH + 3 H+ <=> Bacteriochlorophyll b + 3 NADP+ (R11518)

Pathways
- Porphyrin metabolism (rn00860)
- Terpenoid backbone biosynthesis (rn00900)
- Metabolic pathways (rn01100)
- Biosynthesis of secondary metabolites (rn01110)

Orthologs
- geranylgeranyl diphosphate/geranylgeranyl-bacteriochlorophyllide a reductase [EC:1.3.1.83 1.3.1.111] (K10960)
